Caption: Energies and zero-point-corrected free energies (in parentheses) of possible steps on the [1]2–-catalyzed reduction pathway of H2C=O with HBpin. All calculations were performed at the wB97XD, def2-TZVP level. All energies are given in kcal/mol. The energies in each of the six triangles sum to the overall energy of CH2O + H–[B] → HCH2O–[B], and each therefore constitutes a viable catalytic cycle. Based on the experimental evidence supporting the presence of I2 and I4, we favor the cycle highlighted with bold arrows as the dominant one (see text for more detailed discussion).
Paper: A Zintl Cluster for Transition Metal-Free Catalysis: C=O Bond Reductions. Bono van IJzendoorn, et al. J Am Chem Soc. 2022 Nov 23;144(46):21213-21223. PMC9706568, F4
Pathway figure: Zintl Cluster for Transition Metal-Free Catalysis: C=O Bond Reductions
